Organism: Azospirillum brasilense

Member: Alpha-ketoglutaric semialdehyde dehydrogenase 2, UniProt Q08IC0, EC 1.2.1.26
  2,5-dioxopentanoate + NADP(+) + H2O = 2-oxoglutarate + NADPH + 2 H(+) [RHEA:11296] PMID:17202142
  2,5-dioxopentanoate + NAD(+) + H2O = 2-oxoglutarate + NADH + 2 H(+) [RHEA:47152] PMID:17202142
  Function: Catalyzes the NAD(P)(+)-dependent oxidation of alpha-ketoglutaric semialdehyde (alphaKGSA) to alpha-ketoglutarate. Involved in D-glucarate/D-galactarate metabolism. Prefers NAD(+) to NADP(+) as a cosubstrate.
  Evidence for the pathway: curator inference (PMID:17202142)

Pathway: galactarate degradation (carbohydrate acid metabolism) in Azospirillum brasilense.
